RHEA:13801: assimilatory sulfite reductase (NADPH)

Enzyme classification: EC 1.8.1.2, assimilatory sulfite reductase (NADPH)
Equation: hydrogen sulfide + 3 NADP(+) + 3 H2O = sulfite + 3 NADPH + 4 H(+)
Participants:
- hydrogen sulfide [hydrosulfide]: CHEBI:29919; formula HS, charge -1; SMILES [SH-]
- 3 x NADP(+) [NADP(3−)]: CHEBI:58349; formula C21H25N7O17P3, charge -3; SMILES NC(=O)c1ccc[n+]([C@@H]2O[C@H](COP(=O)([O-])OP(=O)([O-])OC[C@H]3O[C@@H](n4cnc5c(N)ncnc54)[C@H](OP(=O)([O-])[O-])[C@@H]3O)[C@@H](O)[C@H]2O)c1
- 3 x H2O [water]: CHEBI:15377; formula H2O, charge 0; SMILES O
- sulfite: CHEBI:17359; formula O3S, charge -2; SMILES O=S([O-])[O-]
- 3 x NADPH [NADPH(4−)]: CHEBI:57783; formula C21H26N7O17P3, charge -4; SMILES NC(=O)C1=CN([C@@H]2O[C@H](COP(=O)([O-])OP(=O)([O-])OC[C@H]3O[C@@H](n4cnc5c(N)ncnc54)[C@H](OP(=O)([O-])[O-])[C@@H]3O)[C@@H](O)[C@H]2O)C=CC1
- 4 x H(+) [hydron]: CHEBI:15378; formula H, charge 1; SMILES [H+]
Reaction SMILES (left to right): [H][S-].NC(=O)C1=CC=C[N+]([C@@H]2O[C@H](COP(=O)([O-])OP(=O)([O-])OC[C@H]3O[C@@H](N4C=NC5=C4N=CN=C5N)[C@H](OP(=O)([O-])[O-])[C@@H]3O)[C@@H](O)[C@H]2O)=C1.NC(=O)C1=CC=C[N+]([C@@H]2O[C@H](COP(=O)([O-])OP(=O)([O-])OC[C@H]3O[C@@H](N4C=NC5=C4N=CN=C5N)[C@H](OP(=O)([O-])[O-])[C@@H]3O)[C@@H](O)[C@H]2O)=C1.NC(=O)C1=CC=C[N+]([C@@H]2O[C@H](COP(=O)([O-])OP(=O)([O-])OC[C@H]3O[C@@H](N4C=NC5=C4N=CN=C5N)[C@H](OP(=O)([O-])[O-])[C@@H]3O)[C@@H](O)[C@H]2O)=C1.[H]O[H].[H]O[H].[H]O[H]>>O=S([O-])[O-].NC(=O)C1=CN([C@@H]2O[C@H](COP(=O)([O-])OP(=O)([O-])OC[C@H]3O[C@@H](N4C=NC5=C4N=CN=C5N)[C@H](OP(=O)([O-])[O-])[C@@H]3O)[C@@H](O)[C@H]2O)C=CC1.NC(=O)C1=CN([C@@H]2O[C@H](COP(=O)([O-])OP(=O)([O-])OC[C@H]3O[C@@H](N4C=NC5=C4N=CN=C5N)[C@H](OP(=O)([O-])[O-])[C@@H]3O)[C@@H](O)[C@H]2O)C=CC1.NC(=O)C1=CN([C@@H]2O[C@H](COP(=O)([O-])OP(=O)([O-])OC[C@H]3O[C@@H](N4C=NC5=C4N=CN=C5N)[C@H](OP(=O)([O-])[O-])[C@@H]3O)[C@@H](O)[C@H]2O)C=CC1.[H+].[H+].[H+].[H+]
Status: approved, chemically balanced.
Gene Ontology function: GO:0004783 sulfite reductase (NADPH) activity
Cross-references: EcoCyc SULFITE-REDUCT-RXN; MetaCyc SULFITE-REDUCT-RXN; KEGG R00858

Enzymes curated in Swiss-Prot (239 proteins, 177 organisms):
- Escherichia coli (strain K12): cysI, Sulfite reductase [NADPH] hemoprotein beta-component (P17846; by sequence model); cysJ, Sulfite reductase [NADPH] flavoprotein alpha-component (P38038; experimental; PMID:10860732)
- Acidithiobacillus ferrooxidans (strain ATCC 23270 / DSM 14882 / CIP 104768 / NCIMB 8455) (Ferrobacillus ferrooxidans (strain ATCC 23270)): cysI, Sulfite reductase [NADPH] hemoprotein beta-component (B7JAM6; by sequence model)
- Acidithiobacillus ferrooxidans (strain ATCC 53993 / BNL-5-31) (Leptospirillum ferrooxidans (ATCC 53993)): cysI, Sulfite reductase [NADPH] hemoprotein beta-component (B5EQW2; by sequence model)
- Actinobacillus pleuropneumoniae (Haemophilus pleuropneumoniae): cysI, Sulfite reductase [NADPH] hemoprotein beta-component (Q8VSR0; by sequence model)
- Actinobacillus pleuropneumoniae serotype 3 (strain JL03): cysI, Sulfite reductase [NADPH] hemoprotein beta-component (B0BT17; by sequence model)
- Actinobacillus pleuropneumoniae serotype 5b (strain L20): cysI, Sulfite reductase [NADPH] hemoprotein beta-component (A3N3D8; by sequence model)
- Actinobacillus pleuropneumoniae serotype 7 (strain AP76): cysI, Sulfite reductase [NADPH] hemoprotein beta-component (B3GZ95; by sequence model)
- Actinobacillus succinogenes (strain ATCC 55618 / DSM 22257 / CCUG 43843 / 130Z): cysI, Sulfite reductase [NADPH] hemoprotein beta-component (A6VPZ1; by sequence model)
- Aeromonas hydrophila subsp. hydrophila (strain ATCC 7966 / DSM 30187 / BCRC 13018 / CCUG 14551 / JCM 1027 / KCTC 2358 / NCIMB 9240 / NCTC 8049): cysI, Sulfite reductase [NADPH] hemoprotein beta-component (A0KNL0; by sequence model)
- Afipia carboxidovorans (strain ATCC 49405 / DSM 1227 / KCTC 32145 / OM5) (Oligotropha carboxidovorans): cysI, Sulfite reductase [NADPH] hemoprotein beta-component (B6JCW3; by sequence model)
- Aliivibrio fischeri (strain ATCC 700601 / ES114) (Vibrio fischeri): cysI, Sulfite reductase [NADPH] hemoprotein beta-component (Q5E840; by sequence model); cysJ, Sulfite reductase [NADPH] flavoprotein alpha-component (Q5E841; by sequence model)
- Aliivibrio fischeri (strain MJ11) (Vibrio fischeri): cysI, Sulfite reductase [NADPH] hemoprotein beta-component (B5FGI9; by sequence model)
- Aliivibrio salmonicida (strain LFI1238) (Vibrio salmonicida (strain LFI1238)): cysI, Sulfite reductase [NADPH] hemoprotein beta-component (B6ELM5; by sequence model)
- Alteromonas mediterranea (strain DSM 17117 / CIP 110805 / LMG 28347 / Deep ecotype): cysI, Sulfite reductase [NADPH] hemoprotein beta-component (B4RYS6; by sequence model)
- Anoxybacillus flavithermus (strain DSM 21510 / WK1): cysI, Sulfite reductase [NADPH] hemoprotein beta-component (B7GJU8; by sequence model)
- Bacillus licheniformis (strain ATCC 14580 / DSM 13 / JCM 2505 / CCUG 7422 / NBRC 12200 / NCIMB 9375 / NCTC 10341 / NRRL NRS-1264 / Gibson 46): cysI, Sulfite reductase [NADPH] hemoprotein beta-component (Q65L57; by sequence model)
- Bacillus pumilus (strain SAFR-032): cysI, Sulfite reductase [NADPH] hemoprotein beta-component (A8FDY3; by sequence model)
- Bacillus subtilis (strain 168): cysI, Sulfite reductase [NADPH] hemoprotein beta-component (O32213); cysJ, Sulfite reductase [NADPH] flavoprotein alpha-component (O32214)
- Bacillus velezensis (strain DSM 23117 / BGSC 10A6 / LMG 26770 / FZB42) (Bacillus amyloliquefaciens subsp. plantarum): cysI, Sulfite reductase [NADPH] hemoprotein beta-component (A7Z8R5; by sequence model)
- Baumannia cicadellinicola subsp. Homalodisca coagulata: cysJ, Sulfite reductase [NADPH] flavoprotein alpha-component (Q1LTP1; by sequence model); cysI, Sulfite reductase [NADPH] hemoprotein beta-component (Q1LTP2; by sequence model)
- Blochmanniella floridana: cysI, Sulfite reductase [NADPH] hemoprotein beta-component (Q7VQH1; by sequence model); cysJ, Sulfite reductase [NADPH] flavoprotein alpha-component (Q7VQH2; by sequence model)
- Blochmanniella pennsylvanica (strain BPEN): cysI, Sulfite reductase [NADPH] hemoprotein beta-component (Q493N3; by sequence model)
- Bordetella petrii (strain ATCC BAA-461 / DSM 12804 / CCUG 43448 / CIP 107267 / Se-1111R): cysI, Sulfite reductase [NADPH] hemoprotein beta-component (A9IT77; by sequence model)
- Brevibacillus brevis (strain 47 / JCM 6285 / NBRC 100599): cysI, Sulfite reductase [NADPH] hemoprotein beta-component (C0Z9X2; by sequence model)
- Buchnera aphidicola subsp. Acyrthosiphon pisum (strain 5A): cysI, Sulfite reductase [NADPH] hemoprotein beta-component (B8D9K5; by sequence model)
- Buchnera aphidicola subsp. Acyrthosiphon pisum (strain APS) (Acyrthosiphon pisum symbiotic bacterium): cysI, Sulfite reductase [NADPH] hemoprotein beta-component (P57502; by sequence model); cysJ, Sulfite reductase [NADPH] flavoprotein alpha-component (P57503; by sequence model)
- Buchnera aphidicola subsp. Acyrthosiphon pisum (strain Tuc7): cysI, Sulfite reductase [NADPH] hemoprotein beta-component (B8D7V7; by sequence model)
- Buchnera aphidicola subsp. Schizaphis graminum (strain Sg): cysI, Putative sulfite reductase [NADPH] hemoprotein beta-component (P0C0B2; by sequence model); cysJ, Sulfite reductase [NADPH] flavoprotein alpha-component (Q8K9D3; by sequence model)
- Chromohalobacter israelensis (strain ATCC BAA-138 / DSM 3043 / CIP 106854 / NCIMB 13768 / 1H11) (Chromohalobacter salexigens): cysI, Sulfite reductase [NADPH] hemoprotein beta-component (Q1QU16; by sequence model)
- Citrobacter koseri (strain ATCC BAA-895 / CDC 4225-83 / SGSC4696): cysI, Sulfite reductase [NADPH] hemoprotein beta-component (A8ANX0; by sequence model); cysJ, Sulfite reductase [NADPH] flavoprotein alpha-component (A8ANX1; by sequence model)
- Colwellia psychrerythraea (strain 34H / ATCC BAA-681) (Vibrio psychroerythus): cysI, Sulfite reductase [NADPH] hemoprotein beta-component (Q47UW8; by sequence model)
- Cronobacter sakazakii (strain ATCC BAA-894) (Enterobacter sakazakii): cysJ, Sulfite reductase [NADPH] flavoprotein alpha-component (A7MJ63; by sequence model); cysI, Sulfite reductase [NADPH] hemoprotein beta-component (A7MJ64; by sequence model)
- Dickeya chrysanthemi (strain Ech1591) (Dickeya zeae (strain Ech1591)): cysI, Sulfite reductase [NADPH] hemoprotein beta-component (C6CLS0; by sequence model)
- Enterobacter sp. (strain 638): cysI, Sulfite reductase [NADPH] hemoprotein beta-component (A4WDW0; by sequence model); cysJ, Sulfite reductase [NADPH] flavoprotein alpha-component (A4WDW1; by sequence model)
- Erwinia tasmaniensis (strain DSM 17950 / CFBP 7177 / CIP 109463 / NCPPB 4357 / Et1/99): cysI, Sulfite reductase [NADPH] hemoprotein beta-component (B2VG06; by sequence model)
- Escherichia coli (strain 55989 / EAEC): cysI, Sulfite reductase [NADPH] hemoprotein beta-component (B7LEI2; by sequence model)
- Escherichia coli (strain ATCC 8739 / DSM 1576 / NBRC 3972 / NCIMB 8545 / WDCM 00012 / Crooks): cysJ, Sulfite reductase [NADPH] flavoprotein alpha-component (B1IU77; by sequence model); cysI, Sulfite reductase [NADPH] hemoprotein beta-component (B1IU78; by sequence model)
- Escherichia coli (strain B / BL21-DE3): cysI, Sulfite reductase [NADPH] hemoprotein beta-component (C5W865; by sequence model)
- Escherichia coli (strain B / REL606): cysI, Sulfite reductase [NADPH] hemoprotein beta-component (C6UCN7; by sequence model)
- Escherichia coli (strain K12 / MC4100 / BW2952): cysI, Sulfite reductase [NADPH] hemoprotein beta-component (C4ZZR7; by sequence model)
- Escherichia coli (strain SE11): cysI, Sulfite reductase [NADPH] hemoprotein beta-component (B6I6F7; by sequence model)
- Escherichia coli (strain SMS-3-5 / SECEC): cysI, Sulfite reductase [NADPH] hemoprotein beta-component (B1LQ86; by sequence model)
- Escherichia coli (strain UTI89 / UPEC): cysJ, Sulfite reductase [NADPH] flavoprotein alpha-component (Q1R7T4; by sequence model); cysI, Sulfite reductase [NADPH] hemoprotein beta-component (Q1R7T5; by sequence model)
- Escherichia coli O127:H6 (strain E2348/69 / EPEC): cysI, Sulfite reductase [NADPH] hemoprotein beta-component (B7UHH5; by sequence model)
- Escherichia coli O139:H28 (strain E24377A / ETEC): cysI, Sulfite reductase [NADPH] hemoprotein beta-component (A7ZQK6; by sequence model); cysJ, Sulfite reductase [NADPH] flavoprotein alpha-component (A7ZQK7; by sequence model)
- Escherichia coli O157:H7: cysJ, Sulfite reductase [NADPH] flavoprotein alpha-component (Q8X7U1; by sequence model); cysI, Sulfite reductase [NADPH] hemoprotein beta-component (Q8X7U2; by sequence model)
- Escherichia coli O157:H7 (strain EC4115 / EHEC): cysI, Sulfite reductase [NADPH] hemoprotein beta-component (B5Z3C6; by sequence model)
- Escherichia coli O17:K52:H18 (strain UMN026 / ExPEC): cysI, Sulfite reductase [NADPH] hemoprotein beta-component (B7N6Z7; by sequence model)
- Escherichia coli O1:K1 / APEC: cysI, Sulfite reductase [NADPH] hemoprotein beta-component (A1AEU9; by sequence model); cysJ, Sulfite reductase [NADPH] flavoprotein alpha-component (A1AEV0; by sequence model)
- Escherichia coli O45:K1 (strain S88 / ExPEC): cysI, Sulfite reductase [NADPH] hemoprotein beta-component (B7MKN0; by sequence model)
- Escherichia coli O6:H1 (strain CFT073 / ATCC 700928 / UPEC): cysJ, Sulfite reductase [NADPH] flavoprotein alpha-component (Q8FEI7; by sequence model); cysI, Sulfite reductase [NADPH] hemoprotein beta-component (Q8FEI8; by sequence model)
- Escherichia coli O6:K15:H31 (strain 536 / UPEC): cysJ, Sulfite reductase [NADPH] flavoprotein alpha-component (Q0TEA2; by sequence model); cysI, Sulfite reductase [NADPH] hemoprotein beta-component (Q0TEA3; by sequence model)
- Escherichia coli O7:K1 (strain IAI39 / ExPEC): cysI, Sulfite reductase [NADPH] hemoprotein beta-component (B7NTA0; by sequence model)
- Escherichia coli O8 (strain IAI1): cysI, Sulfite reductase [NADPH] hemoprotein beta-component (B7LXH6; by sequence model)
- Escherichia coli O81 (strain ED1a): cysI, Sulfite reductase [NADPH] hemoprotein beta-component (B7MYR1; by sequence model)
- Escherichia coli O9:H4 (strain HS): cysI, Sulfite reductase [NADPH] hemoprotein beta-component (A8A3P4; by sequence model); cysJ, Sulfite reductase [NADPH] flavoprotein alpha-component (A8A3P5; by sequence model)
- Escherichia fergusonii (strain ATCC 35469 / DSM 13698 / CCUG 18766 / IAM 14443 / JCM 21226 / LMG 7866 / NBRC 102419 / NCTC 12128 / CDC 0568-73): cysI, Sulfite reductase [NADPH] hemoprotein beta-component (B7LWN9; by sequence model)
- Geobacillus kaustophilus (strain HTA426): cysI, Sulfite reductase [NADPH] hemoprotein beta-component (Q5L041; by sequence model)
- Geobacillus thermodenitrificans (strain NG80-2): cysI, Sulfite reductase [NADPH] hemoprotein beta-component (A4IMT6; by sequence model)
- Halalkalibacterium halodurans (strain ATCC BAA-125 / DSM 18197 / FERM 7344 / JCM 9153 / C-125) (Bacillus halodurans): cysI, Sulfite reductase [NADPH] hemoprotein beta-component (Q9KF75; by sequence model)
- Klebsiella pneumoniae subsp. pneumoniae (strain ATCC 700721 / MGH 78578): cysI, Sulfite reductase [NADPH] hemoprotein beta-component (A6TD48; by sequence model); cysJ, Sulfite reductase [NADPH] flavoprotein alpha-component (A6TD49; by sequence model)
- Klebsiella variicola (strain 342) (Klebsiella pneumoniae): cysI1, Sulfite reductase [NADPH] hemoprotein beta-component 1 (B5XV25; by sequence model); cysI2, Sulfite reductase [NADPH] hemoprotein beta-component 2 (B5Y1B5; by sequence model)
- Leptospira biflexa serovar Patoc (strain Patoc 1 / ATCC 23582 / Paris): cysI, Sulfite reductase [NADPH] hemoprotein beta-component (B0SNL6; by sequence model)
- Leptospira biflexa serovar Patoc (strain Patoc 1 / Ames): cysI, Sulfite reductase [NADPH] hemoprotein beta-component (B0SF75; by sequence model)
- Lysinibacillus sphaericus (strain C3-41): cysI, Sulfite reductase [NADPH] hemoprotein beta-component (B1HXC1; by sequence model)
- Mannheimia succiniciproducens (strain KCTC 0769BP / MBEL55E): cysJ, Sulfite reductase [NADPH] flavoprotein alpha-component (Q65T53; by sequence model); cysI, Sulfite reductase [NADPH] hemoprotein beta-component (Q65T54; by sequence model)
- Methylobacterium nodulans (strain LMG 21967 / CNCM I-2342 / ORS 2060): cysI, Sulfite reductase [NADPH] hemoprotein beta-component (B8IRY2; by sequence model)
- Methylobacterium radiotolerans (strain ATCC 27329 / DSM 1819 / JCM 2831 / NBRC 15690 / NCIMB 10815 / 0-1): cysI, Sulfite reductase [NADPH] hemoprotein beta-component (B1LS97; by sequence model)
- Methylobacterium sp. (strain 4-46): cysI, Sulfite reductase [NADPH] hemoprotein beta-component (B0U8Y9; by sequence model)
- Methylocella silvestris (strain DSM 15510 / CIP 108128 / LMG 27833 / NCIMB 13906 / BL2): cysI, Sulfite reductase [NADPH] hemoprotein beta-component (B8EKI5; by sequence model)
- Methylorubrum extorquens (strain ATCC 14718 / DSM 1338 / JCM 2805 / NCIMB 9133 / AM1) (Methylobacterium extorquens): cysI, Sulfite reductase [NADPH] hemoprotein beta-component (C5APZ1; by sequence model)
- Methylorubrum extorquens (strain CM4 / NCIMB 13688) (Methylobacterium extorquens): cysI, Sulfite reductase [NADPH] hemoprotein beta-component (B7L0Y4; by sequence model)
- Methylorubrum extorquens (strain PA1) (Methylobacterium extorquens): cysI, Sulfite reductase [NADPH] hemoprotein beta-component (A9W4X6; by sequence model)
- Methylorubrum populi (strain ATCC BAA-705 / NCIMB 13946 / BJ001) (Methylobacterium populi): cysI, Sulfite reductase [NADPH] hemoprotein beta-component (B1Z7C5; by sequence model)
- Musicola paradisiaca (strain Ech703) (Dickeya paradisiaca) (Dickeya dadantii): cysI, Sulfite reductase [NADPH] hemoprotein beta-component (C6CAW9; by sequence model)
- Myxococcus xanthus (strain DK1622): cysI, Sulfite reductase [NADPH] hemoprotein beta-component (Q1D9W9; by sequence model)
- Neisseria meningitidis serogroup A / serotype 4A (strain DSM 15465 / Z2491): cysJ, Sulfite reductase [NADPH] flavoprotein alpha-component (Q9JUD8; by sequence model); cysI, Sulfite reductase [NADPH] hemoprotein beta-component (Q9JUD9; by sequence model)
- Neisseria meningitidis serogroup B (strain ATCC BAA-335 / MC58): cysI1, Sulfite reductase [NADPH] hemoprotein beta-component (Q9JS33; by sequence model); cysJ1, Sulfite reductase [NADPH] flavoprotein alpha-component (Q9JS45; by sequence model)
- Neisseria meningitidis serogroup C (strain 053442): cysI, Sulfite reductase [NADPH] hemoprotein beta-component (A9LZ72; by sequence model); cysJ, Sulfite reductase [NADPH] flavoprotein alpha-component (A9LZ73; by sequence model)
- Neisseria meningitidis serogroup C / serotype 2a (strain ATCC 700532 / DSM 15464 / FAM18): cysI, Sulfite reductase [NADPH] hemoprotein beta-component (A1KU05; by sequence model); cysJ, Sulfite reductase [NADPH] flavoprotein alpha-component (A1KU06; by sequence model)
- Nitrobacter hamburgensis (strain DSM 10229 / NCIMB 13809 / X14): cysI, Sulfite reductase [NADPH] hemoprotein beta-component (Q1QQC7; by sequence model)
- Nitrobacter winogradskyi (strain ATCC 25391 / DSM 10237 / CIP 104748 / NCIMB 11846 / Nb-255): cysI, Sulfite reductase [NADPH] hemoprotein beta-component (Q3SV33; by sequence model)
- Nitrosococcus oceani (strain ATCC 19707 / BCRC 17464 / JCM 30415 / NCIMB 11848 / C-107): cysI, Sulfite reductase [NADPH] hemoprotein beta-component (Q3JBJ1; by sequence model)
- Nitrosomonas europaea (strain ATCC 19718 / CIP 103999 / KCTC 2705 / NBRC 14298): cysI, Sulfite reductase [NADPH] hemoprotein beta-component (Q82W45; by sequence model)
- Nitrosomonas eutropha (strain DSM 101675 / C91 / Nm57): cysI, Sulfite reductase [NADPH] hemoprotein beta-component (Q0AGU3; by sequence model)
- Oceanobacillus iheyensis (strain DSM 14371 / CIP 107618 / JCM 11309 / KCTC 3954 / HTE831): cysI, Sulfite reductase [NADPH] hemoprotein beta-component (Q8EQP0; by sequence model)
- Paenibacillus sp. (strain JDR-2): cysI, Sulfite reductase [NADPH] hemoprotein beta-component (C6CXN6; by sequence model)
- Pectobacterium atrosepticum (strain SCRI 1043 / ATCC BAA-672) (Erwinia carotovora subsp. atroseptica): cysJ, Sulfite reductase [NADPH] flavoprotein alpha-component (Q6D1A1; by sequence model); cysI, Sulfite reductase [NADPH] hemoprotein beta-component (Q6D1A2; by sequence model)
- Pectobacterium carotovorum subsp. carotovorum (strain PC1): cysI1, Sulfite reductase [NADPH] hemoprotein beta-component 1 (C6DCZ7; by sequence model); cysI2, Sulfite reductase [NADPH] hemoprotein beta-component 2 (C6DDH3; by sequence model)
- Photobacterium profundum (strain SS9): cysJ, Sulfite reductase [NADPH] flavoprotein alpha-component (Q6LM58; by sequence model); cysI, Sulfite reductase [NADPH] hemoprotein beta-component (Q6LM59; by sequence model)
- Photorhabdus laumondii subsp. laumondii (strain DSM 15139 / CIP 105565 / TT01) (Photorhabdus luminescens subsp. laumondii): cysI, Sulfite reductase [NADPH] hemoprotein beta-component (Q7N8L5; by sequence model); cysJ, Sulfite reductase [NADPH] flavoprotein alpha-component (Q7N8L6; by sequence model)
- Proteus mirabilis (strain HI4320): cysI, Sulfite reductase [NADPH] hemoprotein beta-component (B4F234; by sequence model)
- Pseudoalteromonas atlantica (strain T6c / ATCC BAA-1087): cysI, Sulfite reductase [NADPH] hemoprotein beta-component (Q15NK1; by sequence model)
- Pseudoalteromonas translucida (strain TAC 125): cysI, Sulfite reductase [NADPH] hemoprotein beta-component (Q3IFM1; by sequence model)
- Psychromonas ingrahamii (strain DSM 17664 / CCUG 51855 / 37): cysI, Sulfite reductase [NADPH] hemoprotein beta-component (A1T054; by sequence model)
- Saccharomyces cerevisiae (strain ATCC 204508 / S288c) (Baker's yeast): MET10, Sulfite reductase [NADPH] flavoprotein component (P39692); MET5, Sulfite reductase [NADPH] subunit beta (P47169)
- Salmonella agona (strain SL483): cysI, Sulfite reductase [NADPH] hemoprotein beta-component (B5F430; by sequence model)
- Salmonella arizonae (strain ATCC BAA-731 / CDC346-86 / RSK2980): cysJ, Sulfite reductase [NADPH] flavoprotein alpha-component (A9MF16; by sequence model); cysI, Sulfite reductase [NADPH] hemoprotein beta-component (A9MF17; by sequence model)
- Salmonella choleraesuis (strain SC-B67): cysJ, Sulfite reductase [NADPH] flavoprotein alpha-component (Q57KH7; by sequence model); cysI, Sulfite reductase [NADPH] hemoprotein beta-component (Q57KH8; by sequence model)
- Salmonella dublin (strain CT_02021853): cysI, Sulfite reductase [NADPH] hemoprotein beta-component (B5FTU2; by sequence model)
- Salmonella enteritidis PT4 (strain P125109): cysI, Sulfite reductase [NADPH] hemoprotein beta-component (B5QW35; by sequence model)
- Salmonella gallinarum (strain 287/91 / NCTC 13346): cysI, Sulfite reductase [NADPH] hemoprotein beta-component (B5RDS0; by sequence model)
- Salmonella heidelberg (strain SL476): cysI, Sulfite reductase [NADPH] hemoprotein beta-component (B4TFY4; by sequence model)
- Salmonella newport (strain SL254): cysI, Sulfite reductase [NADPH] hemoprotein beta-component (B4T474; by sequence model)
- Salmonella paratyphi A (strain AKU_12601): cysI, Sulfite reductase [NADPH] hemoprotein beta-component (B5BEZ8; by sequence model)
- Salmonella paratyphi A (strain ATCC 9150 / SARB42): cysJ, Sulfite reductase [NADPH] flavoprotein alpha-component (Q5PEH7; by sequence model); cysI, Sulfite reductase [NADPH] hemoprotein beta-component (Q5PEH8; by sequence model)
- Salmonella paratyphi B (strain ATCC BAA-1250 / SPB7): cysI, Sulfite reductase [NADPH] hemoprotein beta-component (A9N2E5; by sequence model); cysJ, Sulfite reductase [NADPH] flavoprotein alpha-component (A9N2E6; by sequence model)
- Salmonella paratyphi C (strain RKS4594): cysI, Sulfite reductase [NADPH] hemoprotein beta-component (C0PXC5; by sequence model)
- Salmonella schwarzengrund (strain CVM19633): cysI, Sulfite reductase [NADPH] hemoprotein beta-component (B4TTX8; by sequence model)
- Salmonella typhi: cysJ, Sulfite reductase [NADPH] flavoprotein alpha-component (Q8Z458; by sequence model); cysI, Sulfite reductase [NADPH] hemoprotein beta-component (Q8Z459; by sequence model)
- Salmonella typhimurium (strain LT2 / SGSC1412 / ATCC 700720): cysI, Sulfite reductase [NADPH] hemoprotein beta-component (P17845); cysJ, Sulfite reductase [NADPH] flavoprotein alpha-component (P38039; by sequence model)
- Schizosaccharomyces pombe (strain 972 / ATCC 24843) (Fission yeast): SPCC584.01c, Probable sulfite reductase [NADPH] flavoprotein component (Q09878); sir1, Sulfite reductase [NADPH] subunit beta (Q1K9C2; by similarity)
- Serratia proteamaculans (strain 568): cysJ, Sulfite reductase [NADPH] flavoprotein alpha-component (A8G9X6; by sequence model); cysI, Sulfite reductase [NADPH] hemoprotein beta-component (A8G9X7; by sequence model)
- Shewanella amazonensis (strain ATCC BAA-1098 / SB2B): cysI, Sulfite reductase [NADPH] hemoprotein beta-component (A1S9I4; by sequence model)
- Shewanella baltica (strain OS155 / ATCC BAA-1091): cysI, Sulfite reductase [NADPH] hemoprotein beta-component (A3D829; by sequence model)
- Shewanella baltica (strain OS185): cysI, Sulfite reductase [NADPH] hemoprotein beta-component (A6WJT5; by sequence model)
- Shewanella baltica (strain OS195): cysI, Sulfite reductase [NADPH] hemoprotein beta-component (A9L2P8; by sequence model)
- Shewanella baltica (strain OS223): cysI, Sulfite reductase [NADPH] hemoprotein beta-component (B8EE51; by sequence model)
- Shewanella denitrificans (strain OS217 / ATCC BAA-1090 / DSM 15013): cysI, Sulfite reductase [NADPH] hemoprotein beta-component (Q12QQ5; by sequence model)
- Shewanella frigidimarina (strain NCIMB 400): cysI, Sulfite reductase [NADPH] hemoprotein beta-component (Q07Y86; by sequence model)
- Shewanella halifaxensis (strain HAW-EB4): cysI, Sulfite reductase [NADPH] hemoprotein beta-component (B0TTE4; by sequence model)
- Shewanella loihica (strain ATCC BAA-1088 / PV-4): cysI, Sulfite reductase [NADPH] hemoprotein beta-component (A3QAP0; by sequence model)
- Shewanella oneidensis (strain ATCC 700550 / JCM 31522 / CIP 106686 / LMG 19005 / NCIMB 14063 / MR-1): cysJ, Sulfite reductase [NADPH] flavoprotein alpha-component (Q8EAZ9; by sequence model); cysI, Sulfite reductase [NADPH] hemoprotein beta-component (Q8EB00; by sequence model)
- Shewanella pealeana (strain ATCC 700345 / ANG-SQ1): cysI, Sulfite reductase [NADPH] hemoprotein beta-component (A8H094; by sequence model)
- Shewanella piezotolerans (strain WP3 / JCM 13877): cysI, Sulfite reductase [NADPH] hemoprotein beta-component (B8CJV9; by sequence model)
- Shewanella putrefaciens (strain CN-32 / ATCC BAA-453): cysI, Sulfite reductase [NADPH] hemoprotein beta-component (A4Y9Z3; by sequence model)
- Shewanella sediminis (strain HAW-EB3): cysI, Sulfite reductase [NADPH] hemoprotein beta-component (A8FZY7; by sequence model)
- Shewanella sp. (strain ANA-3): cysJ, Sulfite reductase [NADPH] flavoprotein alpha-component (A0KTH4; by sequence model); cysI, Sulfite reductase [NADPH] hemoprotein beta-component (A0KTH5; by sequence model)
- Shewanella sp. (strain MR-4): cysJ, Sulfite reductase [NADPH] flavoprotein alpha-component (Q0HFL6; by sequence model); cysI, Sulfite reductase [NADPH] hemoprotein beta-component (Q0HFL7; by sequence model)
- Shewanella sp. (strain MR-7): cysI, Sulfite reductase [NADPH] hemoprotein beta-component (Q0HYB3; by sequence model); cysJ, Sulfite reductase [NADPH] flavoprotein alpha-component (Q0HYB4; by sequence model)
- Shewanella sp. (strain W3-18-1): cysI, Sulfite reductase [NADPH] hemoprotein beta-component (A1RGD7; by sequence model)
- Shewanella woodyi (strain ATCC 51908 / MS32): cysI, Sulfite reductase [NADPH] hemoprotein beta-component (B1KE86; by sequence model)
- Shigella boydii serotype 18 (strain CDC 3083-94 / BS512): cysI, Sulfite reductase [NADPH] hemoprotein beta-component (B2TZH1; by sequence model)
- Shigella boydii serotype 4 (strain Sb227): cysJ, Sulfite reductase [NADPH] flavoprotein alpha-component (Q31XM4; by sequence model); cysI, Sulfite reductase [NADPH] hemoprotein beta-component (Q31XM5; by sequence model)
- Shigella dysenteriae serotype 1 (strain Sd197): cysJ, Sulfite reductase [NADPH] flavoprotein alpha-component (Q32CG3; by sequence model); cysI, Sulfite reductase [NADPH] hemoprotein beta-component (Q32CG4; by sequence model)
- Shigella flexneri: cysJ, Sulfite reductase [NADPH] flavoprotein alpha-component (Q83QD9; by sequence model); cysI, Sulfite reductase [NADPH] hemoprotein beta-component (Q83QE0; by sequence model)
- Shigella flexneri serotype 5b (strain 8401): cysI, Sulfite reductase [NADPH] hemoprotein beta-component (Q0T1I7; by sequence model); cysJ, Sulfite reductase [NADPH] flavoprotein alpha-component (Q0T1I8; by sequence model)
- Shigella sonnei (strain Ss046): cysJ, Sulfite reductase [NADPH] flavoprotein alpha-component (Q3YY94; by sequence model); cysI, Sulfite reductase [NADPH] hemoprotein beta-component (Q3YY95; by sequence model)
- Shouchella clausii (strain KSM-K16) (Alkalihalobacillus clausii): cysI, Sulfite reductase [NADPH] hemoprotein beta-component (Q5WKE7; by sequence model)
- Sodalis glossinidius (strain morsitans): cysI, Sulfite reductase [NADPH] hemoprotein beta-component (Q2NVN3; by sequence model); cysJ, Sulfite reductase [NADPH] flavoprotein alpha-component (Q2NVN4; by sequence model)
- Staphylococcus carnosus (strain TM300): cysI, Sulfite reductase [NADPH] hemoprotein beta-component (B9DLM4; by sequence model)
- Staphylococcus epidermidis (strain ATCC 12228 / FDA PCI 1200): cysI, Sulfite reductase [NADPH] hemoprotein beta-component (Q8CMX5; by sequence model)
- Staphylococcus epidermidis (strain ATCC 35984 / DSM 28319 / BCRC 17069 / CCUG 31568 / BM 3577 / RP62A): cysI, Sulfite reductase [NADPH] hemoprotein beta-component (Q5HKZ7; by sequence model)
- Staphylococcus haemolyticus (strain JCSC1435): cysI, Sulfite reductase [NADPH] hemoprotein beta-component (Q4L9F1; by sequence model)
- Staphylococcus saprophyticus subsp. saprophyticus (strain ATCC 15305 / DSM 20229 / NCIMB 8711 / NCTC 7292 / S-41): cysI, Sulfite reductase [NADPH] hemoprotein beta-component (Q49UL9; by sequence model)
- Thiocapsa roseopersicina: cysI, Sulfite reductase [NADPH] hemoprotein beta-component (P52673; by sequence model); cysJ, Sulfite reductase [NADPH] flavoprotein alpha-component (P52674)
- Tolumonas auensis (strain DSM 9187 / NBRC 110442 / TA 4): cysI, Sulfite reductase [NADPH] hemoprotein beta-component (C4L9J8; by sequence model)
- Vibrio atlanticus (strain LGP32) (Vibrio splendidus (strain Mel32)): cysI, Sulfite reductase [NADPH] hemoprotein beta-component (B7VI85; by sequence model)
- Vibrio campbellii (strain ATCC BAA-1116): cysI, Sulfite reductase [NADPH] hemoprotein beta-component (A7MSZ7; by sequence model)
- Vibrio cholerae serotype O1 (strain ATCC 39315 / El Tor Inaba N16961): cysI, Sulfite reductase [NADPH] hemoprotein beta-component (Q9KUX3; by sequence model); cysJ, Sulfite reductase [NADPH] flavoprotein alpha-component (Q9KUX4; by sequence model)
- Vibrio cholerae serotype O1 (strain ATCC 39541 / Classical Ogawa 395 / O395): cysJ, Sulfite reductase [NADPH] flavoprotein alpha-component (A5F3I4; by sequence model); cysI, Sulfite reductase [NADPH] hemoprotein beta-component (A5F3I5; by sequence model)
- Vibrio cholerae serotype O1 (strain M66-2): cysI, Sulfite reductase [NADPH] hemoprotein beta-component (C3LRB7; by sequence model)
- Vibrio parahaemolyticus serotype O3:K6 (strain RIMD 2210633): cysJ, Sulfite reductase [NADPH] flavoprotein alpha-component (Q87L90; by sequence model); cysI, Sulfite reductase [NADPH] hemoprotein beta-component (Q87L91; by sequence model)
- Vibrio vulnificus (strain CMCP6): cysI, Sulfite reductase [NADPH] hemoprotein beta-component (Q8DCK1; by sequence model); cysJ, Sulfite reductase [NADPH] flavoprotein alpha-component (Q8DCK2; by sequence model)
- Vibrio vulnificus (strain YJ016): cysJ, Sulfite reductase [NADPH] flavoprotein alpha-component (Q7MHA5; by sequence model); cysI, Sulfite reductase [NADPH] hemoprotein beta-component (Q7MHA6; by sequence model)
- Xanthomonas campestris pv. campestris (strain 8004): cysI, Sulfite reductase [NADPH] hemoprotein beta-component (Q4UY08; by sequence model)
- Xanthomonas campestris pv. campestris (strain ATCC 33913 / DSM 3586 / NCPPB 528 / LMG 568 / P 25): cysI, Sulfite reductase [NADPH] hemoprotein beta-component (Q8P608; by sequence model)
- Xanthomonas campestris pv. campestris (strain B100): cysI, Sulfite reductase [NADPH] hemoprotein beta-component (B0RPG6; by sequence model)
- Xanthomonas citri pv. citri (strain 306): cysI, Sulfite reductase [NADPH] hemoprotein beta-component (Q8PHC8; by sequence model)
- Xanthomonas euvesicatoria pv. vesicatoria (strain 85-10) (Xanthomonas campestris pv. vesicatoria): cysI, Sulfite reductase [NADPH] hemoprotein beta-component (Q3BPY4; by sequence model)
- Xanthomonas oryzae pv. oryzae (strain KACC10331 / KXO85): cysI, Sulfite reductase [NADPH] hemoprotein beta-component (Q8KQT8)
- Xanthomonas oryzae pv. oryzae (strain MAFF 311018): cysI, Sulfite reductase [NADPH] hemoprotein beta-component (Q2P0H2; by sequence model)
- Xanthomonas oryzae pv. oryzae (strain PXO99A): cysI, Sulfite reductase [NADPH] hemoprotein beta-component (B2SI05; by sequence model)
- Xylella fastidiosa (strain 9a5c): cysI, Sulfite reductase [NADPH] hemoprotein beta-component (Q9PD81; by sequence model)
- Xylella fastidiosa (strain M12): cysI, Sulfite reductase [NADPH] hemoprotein beta-component (B0U6W0; by sequence model)
- Xylella fastidiosa (strain M23): cysI, Sulfite reductase [NADPH] hemoprotein beta-component (B2IA31; by sequence model)
- Xylella fastidiosa (strain Temecula1 / ATCC 700964): cysI, Sulfite reductase [NADPH] hemoprotein beta-component (Q87DH0; by sequence model)
- Yersinia enterocolitica serotype O:8 / biotype 1B (strain NCTC 13174 / 8081): cysJ, Sulfite reductase [NADPH] flavoprotein alpha-component (A1JJS2; by sequence model); cysI, Sulfite reductase [NADPH] hemoprotein beta-component (A1JJS3; by sequence model)
- Yersinia pestis: cysJ, Sulfite reductase [NADPH] flavoprotein alpha-component (Q8ZBN6; by sequence model); cysI, Sulfite reductase [NADPH] hemoprotein beta-component (Q8ZBN7; by sequence model)
- Yersinia pestis (strain Pestoides F): cysJ, Sulfite reductase [NADPH] flavoprotein alpha-component (A4TPY5; by sequence model); cysI, Sulfite reductase [NADPH] hemoprotein beta-component (A4TPY6; by sequence model)
- Yersinia pestis bv. Antiqua (strain Antiqua): cysJ, Sulfite reductase [NADPH] flavoprotein alpha-component (Q1C3Z0; by sequence model); cysI, Sulfite reductase [NADPH] hemoprotein beta-component (Q1C3Z1; by sequence model)
- Yersinia pestis bv. Antiqua (strain Nepal516): cysI, Sulfite reductase [NADPH] hemoprotein beta-component (Q1CLS7; by sequence model); cysJ, Sulfite reductase [NADPH] flavoprotein alpha-component (Q1CLS8; by sequence model)
- Yersinia pseudotuberculosis serotype I (strain IP32953): cysI, Sulfite reductase [NADPH] hemoprotein beta-component (Q66ED3; by sequence model); cysJ, Sulfite reductase [NADPH] flavoprotein alpha-component (Q66ED4; by sequence model)
- Yersinia pseudotuberculosis serotype IB (strain PB1/+): cysI, Sulfite reductase [NADPH] hemoprotein beta-component (B2K566; by sequence model)
- Yersinia pseudotuberculosis serotype O:1b (strain IP 31758): cysI, Sulfite reductase [NADPH] hemoprotein beta-component (A7FLY9; by sequence model); cysJ, Sulfite reductase [NADPH] flavoprotein alpha-component (A7FLZ0; by sequence model)
- Yersinia pseudotuberculosis serotype O:3 (strain YPIII): cysI, Sulfite reductase [NADPH] hemoprotein beta-component (B1JK04; by sequence model)
- Zymomonas mobilis subsp. mobilis (strain ATCC 31821 / ZM4 / CP4): cysJ, Sulfite reductase [NADPH] flavoprotein alpha-component (Q5NRM1; by sequence model); cysI, Sulfite reductase [NADPH] hemoprotein beta-component (Q5NRM2; by sequence model)

Literature: PMID:10860732, PMID:1704886, PMID:9315848, PMID:9153434
